Curated chemical-gene interactions, Comparative Toxicogenomics Database
Organism: Homo sapiens

The compound results in increased expression of mRNA:
- CYP2C18, CYP2C9, MIR1246, MIR132, MIR139, MIR149, MIR150, MIR184, MIR1972-1, MIR21, MIR297, MIR31, MIR371A, MIR372, MIR373, MIR375, MIR376C, MIR379, MIR382, MIR409, MIR432, MIR4484, MIR4485, MIR487B, MIR491, MIR584 (PMID 28193462)

The compound affects the expression of mRNA:
- CYP1A2, CYP2C8, WIF1 (PMID 28193462)

The compound results in decreased expression of mRNA:
- DKK3, SFRP1 (PMID 28193462)

The compound affects the localization of protein:
- CTNNB1 (PMID 28193462)

The compound results in increased expression of protein:
- CYP2C18 (PMID 28193462)

The compound results in increased expression of mRNA alternative form:
- MIR138-2 (PMID 28193462)

Interactions in context:
- MIR21 mRNA affects the reaction [the compound results in increased expression of CYP2C18 mRNA] (PMID 28193462)
- MIR31 mRNA affects the reaction [the compound results in increased expression of CYP2C18 mRNA] (PMID 28193462)
- MIR21 mRNA affects the reaction [the compound affects the expression of CYP2C8 mRNA] (PMID 28193462)
- MIR31 mRNA affects the reaction [the compound affects the expression of WIF1 mRNA] (PMID 28193462)
- MIR31 mRNA affects the reaction [the compound results in decreased expression of SFRP1 mRNA] (PMID 28193462)

Compound: sporidesmin (MeSH C001873)
